daunorubicin biosynthesis

Source: MetaCyc pathway diagram

Processes:
1. 9 H+ + polyketide synthase + propanoyl-CoA + 9 malonyl-CoA => 3,5,7,9,11,13,15,17,19-nonaoxohenicosanoyl-[acp] + coenzyme A + 9 CO2
   catalysed by: daunorubicin polyketide synthase complex (DpsG, DpsB, DpsC, DpsA, DpsD); aclacinomycin polyketide synthase complex (AknC, AknF, AknB, aclacinomycin polyketide synthase starting unit specificity factor AknE2, AknD)
2. NADPH + H+ + 3,5,7,9,11,13,15,17,19-nonaoxohenicosanoyl-[acp] => 9-hydroxy-3,5,7,11,13,15,17,19-octaoxohenicosanoyl-[acp] + NADP+
   catalysed by: AknA; DpsE
3. 9-hydroxy-3,5,7,11,13,15,17,19-octaoxohenicosanoyl-[acp] => polyketide synthase + H2O + H+ + 6-[3-hydroxy-2-(3,5,7-trioxononanoyl)phenyl]-3,5-dioxohexanoate
   catalysed by: DpsF; aclacinomycin polyketide synthase aromatase
4. 6-[3-hydroxy-2-(3,5,7-trioxononanoyl)phenyl]-3,5-dioxohexanoate => 12-deoxyaklanoate + 2 H2O
   catalysed by: DpsY
5. 12-deoxyaklanoate + O2 => aklanonate + H2O
   catalysed by: DnrG; DauG; AknX
6. SAM + aklanonate => SAH + methyl aklanonate
   catalysed by: DauC; AknG
7. methyl aklanonate => aklaviketone
   catalysed by: DauD; AknH
8. H+ + NADPH + aklaviketone => aklavinone + NADP+
   catalysed by: AknU; DauE
9. H+ + O2 + aklavinone + NADPH => H2O + ε-rhodomycinone + NADP+
   catalysed by: DnrF
10. ε-rhodomycinone + dTDP-L-daunosamine => dTDP + rhodomycinone D + H+
   catalysed by: DnmS
11. H2O + rhodomycinone D => MeOH + H+ + 10-carboxy-3-deoxycarminomycin
   catalysed by: DauP; DnrP
12. 10-carboxy-3-deoxycarminomycin + H+ => CO2 + 13-deoxycarminomycin
13. SAM + 13-deoxycarminomycin => H+ + SAH + 13-deoxydaunorubicin
   catalysed by: DnrK
14. 13-deoxydaunorubicin + O2 + H+ + NADPH => 13-dihydrodaunorubicin + NADP+ + H2O
   catalysed by: DoxA
15. NADPH + H+ + 13-deoxycarminomycin + O2 => 13-dihydrocarminomycin + H2O + NADP+
   catalysed by: DoxA
16. SAM + 13-dihydrocarminomycin => H+ + SAH + 13-dihydrodaunorubicin
   catalysed by: DnrK
17. NADPH + O2 + 13-dihydrodaunorubicin + H+ => NADP+ + daunorubicin + 2 H2O
   catalysed by: DoxA
18. NADPH + O2 + H+ + 13-dihydrocarminomycin => carminomycin + NADP+ + 2 H2O
   catalysed by: DoxA
19. SAM + carminomycin => H+ + SAH + daunorubicin
   catalysed by: DnrK

Identifier: PWY-7352
